Reaction: L-lysine + L-isoleucine + L-tyrosine = Lysyl-Tyrosyl-Isoleucine + 2 H2O
Mass and charge balanced.

The same reaction in each source database:
- BiGG: L-Isoleucine + L-Lysine + L-Tyrosine = 2 H2O H2O + Lysyl-Tyrosyl-Isoleucine

Names: Metabolism (Formation/Degradation) of LystyrIle

Source identifiers: BiGG LYSTYRILEr
MetaNetX MNXR159504
